Pathway figure: Differential Apoptosis in Mucosal and Dermal Wound Healing
Paper: Differential Apoptosis in Mucosal and Dermal Wound Healing. Ariel Johnson, et al. Adv Wound Care (New Rochelle). 2014 Dec 1;3(12):751-761. PMC4250958, F1
Candidate Homo sapiens genes, from OCR of the figure and alias matching: TRADD, CASP2, CASP8, CYCS, CASP9, CASP3, CASP6, CASP7

Caption: Diagram of the intrinsic and extrinsic apoptosis signaling pathways. Intrinsic apoptosis (the left side of the figure) is usually the result of hypoxia, ischemia, or UV damage. These induce cell stress which is propagated through Casp2 and Trp53 disruption of the balance of the mitochondrial membrane. Cycs is released after mitochondrial membrane disruption and recruited to form the apoptosome with Apaf1 and pro-Casp9. Pro-Casp9 is cleaved and activates the caspase cascade resulting in cleavage and activation of Casp3, Casp6, and Casp7. The downstream effect of activation of the caspase cascade is DNA fragmentation, formation of apoptotic bodies, and cell death. The extrinsic apoptosis signaling pathway (the right side of the figure) requires binding of the death ligand (FasL or TNF-α) to its respective receptor (FasR or Tnfrsf1b). Binding of the death ligand to the death signals the recruitment of Tradd, Fadd, and pro-Casp8. Pro-Casp8 is cleaved by the complex and begins the caspase cleavage cascade resulting in the cleavage and activation of Casp3, Casp6, and Casp7. Similar to the intrinsic pathway, the result of the caspase cleavage cascade is DNA fragmentation, formation of apoptotic bodies, and cell death. ▲, significantly increased in oral mucosa versus skin; ▼, significantly decreased in oral mucosa versus skin; =, no significant difference in oral mucosa versus skin gene expression. Cycs, cytochrome C; Casp, caspase; TNF-α, tumor necrosis factor alpha; UV, ultraviolet
